Spcs3: innate immunity interactions
Curated in InnateDB. Organism: Mus musculus.

Complex of 291 interactors (physical association; G3bp1 rna, Mug1 rna, Sepsecs rna, Kif24 rna, Rtn3 rna, Tmem210 rna, Bpifb5 rna, Bcas1 rna, Mamld1 rna, 4933411K16Rik rna, Mfge8 rna, Tead3 rna, Cope rna, P4htm rna, Dnttip1 rna, Rab11fip2 rna, Dnajc10 rna, Src rna, Fbxo28 rna, Fstl4 rna, Mrpl15 rna, Zc3h10 rna, Mob3b rna, Mt4 rna, Bdkrb1 rna, Hmox1 rna, 6030452D12Rik rna, Ubr3 rna, Ikbke rna, Ctnna1 rna, Dcaf7 rna, Kndc1 rna, Camk1g rna, Dcaf5 rna, Hira rna, Ranbp2 rna, Kpnb1 rna, Mink1 rna, BC025446 rna, 1700019G17Rik rna, Ddx17 rna, Taar9 rna, Pgf rna, Mapk8ip2 rna, Rps2 rna, Slc25a4 rna, Chid1 rna, Slc25a1 rna, Pycrl rna, Tmprss3 rna, Gm6460 rna, Draxin rna, Tnxb rna, Fus rna, Rangap1 rna, Stk17b rna, Gtpbp6 rna, Fgfr4 rna, Miox rna, 2310061C15Rik rna, Tnrc6c rna, Nlrc5 rna, Epn1 rna, Dlst rna, Neu1 rna, Asb13 rna, Rere rna, Luc7l2 rna, Srsf1 rna, Ccnc rna, Ebf4 rna, Chd4 rna, Mknk2 rna, Hadh rna, Scarf2 rna, 2310036O22Rik rna, Acsf2 rna, Cxcr4 rna, Ddi2 rna, Mtch2 rna, Zfp692 rna, Ifngr2 rna, March6 rna, Rundc3a rna, Snhg3 rna, Kpna2 rna, Sox15 rna, BC005537 rna, Hdac10 rna, Pcsk7 rna, Npm3 rna, Pfkl rna, Gabarap rna, Serpina10 rna, Ddx51 rna, Sdk2 rna, Csnk1g2 rna, Pi4ka rna, Rnf115 rna, Sumo3 rna, Gnpat rna, Masp2 rna, Tbrg4 rna, Vamp2 rna, Sdf2l1 rna, Alg9 rna, Cth rna, Parvg rna, Tssk5 rna, Sh3rf1 rna, Zranb2 rna, Sec24c rna, Recql5 rna, Psmd6 rna, Parl rna, Rsl24d1 rna, Rnf5 rna, Mdn1 rna, Rab4b rna, Rexo1 rna, Thumpd3 rna, Atp13a2 rna, Pou2af1 rna, Timm23 rna, Chd3 rna, Tmbim6 rna, Ifrd2 rna, Srsf5 rna, Gnas rna, Smg5 rna, Hnrnpab rna, Mal rna, Pex19 rna, Srpr rna, Rnf4 rna, Olfr1163 rna, Traf2 rna, Bap1 rna, Aspa rna, Shisa5 rna, Acaca rna, Ddx50 rna, Olfr684 rna, Rbx1 rna, Coq6 rna, Dtnb rna, Eif4g1 rna, Morc2a rna, Opn5 rna, Anapc2 rna, Lrrc33 rna, Rabggtb rna, Pdia6 rna, Tcf3 rna, Glt8d1 rna, Wdr61 rna, Inhbb rna, Adnp2 rna, Ilf3 rna, Ubp1 rna, Ranbp3 rna, R3hdm1 rna, Mcm7 rna, Xrn2 rna, Hiat1 rna, Mcm4 rna, Pa2g4 rna, P2rx4 rna, Dand5 rna, Slc29a1 rna, Elovl1 rna, Ccna2 rna, Rbm38 rna, Dtymk rna, Appbp2 rna, ORF61 rna, Mef2d rna, Mkrn1 rna, Tkt rna, Ddx49 rna, Dgkz rna, Amy1 rna, Nat10 rna, Ankzf1 rna, Cabin1 rna, Ptp4a2 rna, Lactb2 rna, Pml rna, Imp3 rna, Polr2d rna, Bst2 rna, Emd rna, 2010204K13Rik rna, D4Wsu53e rna, Lrrc71 rna, Rcl1 rna, Arhgap23 rna, Ahcy rna, Bhlhe40 rna, Cyb5r1 rna, Bag3 rna, Ivns1abp rna, Lphn1 rna, Ak2 rna, Spcs3 rna, Tug1 rna, Nedd8 rna, B4galt1 rna, Pitpnm2 rna, 2410001C21Rik rna, Actc1 rna, Rasal1 rna, Rnf123 rna, TDPOZ1 rna, 1300001I01Rik rna, Xrcc6bp1 rna, Rer1 rna, Cyb5b rna, Pcnp rna, Stmn1 rna, Nup62 rna, Gna11 rna, Ncapd2 rna, Dpp7 rna, Vipas39 rna, Arfgap1 rna, Cd72 rna, Mll2 rna, Klhdc2 rna, Mll3 rna, Rmnd1 rna, 2810008D09Rik rna, Wdr77 rna, Slc35c2 rna, Tlk2 rna, Pdcd6 rna, Irf3 rna, Rgl2 rna, Rrnad1 rna, Clk1 rna, BC005624 rna, Zcchc17 rna, Fermt3 rna, Dync1li1 rna, Ing4 rna, Ace rna, Mettl22 rna, Tef rna, Dnaja3 rna, Pafah1b3 rna, Pdcd11 rna, Atp2a1 rna, Sall1 rna, Ctsa rna, Atg4d rna, Rbm6 rna, Slc25a12 rna, Psmb7 rna, Dctn2 rna, Ino80 rna, Chtop rna, Fbxl3 rna, Bmi1 rna, Csnk1d rna, Arl1 rna, Clcn4-2 rna, Tuba3a rna, Oxct1 rna, Trim25 rna, Tbc1d23 rna, Pnp rna, Mbtd1 rna, Trim11 rna, Akt3 rna, Kif1c rna, Prpsap1 rna, Smap2 rna, Larp1 rna, Olfr456 rna, Supt4h1 rna, Spata2 rna, Uhrf1bp1l rna, Sae1 rna). rna immunoprecipitation, B cell, spleen, PMID 23553835